PNKP
Type: protein
Organism: Homo sapiens
Identifier: Q96T60
Protein name: Bifunctional polynucleotide phosphatase/kinase

Curated causal relations that act on it:
- ATM (Serine-protein kinase ATM) up-regulates PNKP by phosphorylation at Ser114 (EETRTPEsQPDTPPG), Ser126 (PPGTPLVsQDEKRDA).
  Evidence (PMID 21824916; Homo sapiens): We demonstrate that pnkp is phosphorylated by the dna-dependent protein kinase (dna-pk) and ataxia-telangiectasia mutated (atm) in vitro. The major phosphorylation site for both kinases was serine 114, with serine 126 being a minor site. Purified pnkp protein with mutation of serines 114 and 126 had decreased dna kinase and dna phosphatase activities and reduced affinity for dna in vitro.
- PRKDC (DNA-dependent protein kinase catalytic subunit) up-regulates PNKP by phosphorylation at Ser126 (PPGTPLVsQDEKRDA), Ser114 (EETRTPEsQPDTPPG).
  Evidence (PMID 21824916; Homo sapiens): We demonstrate that pnkp is phosphorylated by the dna-dependent protein kinase (dna-pk) and ataxia-telangiectasia mutated (atm) in vitro. The major phosphorylation site for both kinases was serine 114, with serine 126 being a minor site. Purified pnkp protein with mutation of serines 114 and 126 had decreased dna kinase and dna phosphatase activities and reduced affinity for dna in vitro.